Il19 (MGI:MGI:1890472)
Organism: Mus musculus
Type: Gene Ontology causal activity model

Annotated activities:
- Il19 acts causally upstream of or within reactive oxygen species metabolic process [PMID 12370360]
- Il19 acts causally upstream of or within positive regulation of intrinsic apoptotic signaling pathway [PMID 23468852]
- Il19 acts causally upstream of or within negative regulation of extrinsic apoptotic signaling pathway [PMID 23468852]
- Il19 acts causally upstream of or within interleukin-6 production [PMID 12370360]
- Il19 acts causally upstream of or within positive regulation of apoptotic signaling pathway [PMID 12370360]